Reaction: CMP + Diisohexadecanoylphosphatidylserine = L-serine + CDP-1,2-diisohexadecanoylglycerol
Not balanced or not checked.
Compounds:
- CMP (MNXM1103302; chebi:60377), C9H12N3O8P, charge -2, SMILES NC1=NC(=O)N([C@@H]2O[C@H](COP(=O)([O-])[O-])[C@@H](O)[C@H]2O)C=C1
- Diisohexadecanoylphosphatidylserine (MNXM11395; seedM:cpd15694)
- L-serine (MNXM737787; chebi:33384), C3H7NO3, charge 0, SMILES [NH3+][C@@H](CO)C(=O)[O-]
- CDP-1,2-diisohexadecanoylglycerol (MNXM8380; seedM:cpd15688)

The same reaction in each source database:
- ModelSEED: L-Serine + CDP-1,2-diisohexadecanoylglycerol = CMP + 2 H+ + Diisohexadecanoylphosphatidylserine

Names: isohexadecanoyl-CDPdiacylglycerol-serine O-phosphatidyltransferase; CDP-diacylglycerol--serine O-phosphatidyltransferase
EC numbers: 2.7.8.8 (CDP-diacylglycerol--serine O-phosphatidyltransferase)
Source identifiers: ModelSEED rxn10231
MetaNetX MNXR136227
